MNXR120234: reaction in the MetaNetX namespace

Reaction: 1,5-anhydro-D-fructose + NADH + H(+) = 1,5-anhydro-D-glucitol + NAD(+)
Mass and charge balanced.
EC numbers: 1.1.1.M2

The same reaction in each source database:
- MetaCyc RXN-16613: 1,5-anhydro-D-glucitol + NAD+ => 1,5-anhydro-D-fructose + NADH + H+
- ModelSEED rxn41004: NAD + 1,5-Anhydroglucitol = NADH + H+ + 1,5-Anhydro-D-fructose
